A drug

[Properties]
- Formula: C34H54O8
- Exact mass: 590.3819
- Mol weight: 590.79
- Source: Streptomyces lasaliensis

[Efficacy]
- Coccidiostat (for poultry)

The drug described above: Lasalocid (USAN/INN)
KEGG drug D04671

[Comment]
- Ionophore

[Cross-references]
- CAS: 25999-31-9
- PubChem: 47206510
- PDB-CCD: LSD[PDBj]
- LigandBox: D04671
- NIKKAJI: J28.607I
